Cadmium (part 13 of 30)
Mus musculus, Comparative Toxicogenomics Database, MeSH D002104

- [Cadmium Chloride results in increased abundance of Cadmium] which results in decreased expression of LRRC58 mRNA (PMID 37236586)
- [Cadmium Chloride results in increased abundance of Cadmium] which results in increased expression of LRRC61 mRNA (PMID 37236586)
- [Cadmium Chloride results in increased abundance of Cadmium] which results in increased expression of LRRC8D mRNA (PMID 28111341)
- [Cadmium Chloride results in increased abundance of Cadmium] which results in decreased expression of LRRFIP1 mRNA (PMID 37236586)
- [Cadmium Chloride results in increased abundance of Cadmium] which results in increased expression of LRSAM1 mRNA (PMID 37236586)
- [Cadmium Chloride results in increased abundance of Cadmium] which results in decreased expression of LSG1 mRNA (PMID 37236586)
- [Cadmium Chloride results in increased abundance of Cadmium] which results in decreased expression of LSM14A mRNA (PMID 37236586)
- [Cadmium Chloride results in increased abundance of Cadmium] which results in increased expression of LSM7 mRNA (PMID 37236586)
- [Cadmium Chloride results in increased abundance of Cadmium] which results in increased expression of LSS mRNA (PMID 37236586)
- [Cadmium Chloride results in increased abundance of Cadmium] which results in decreased expression of LTBP2 mRNA (PMID 37325564)
- [Cadmium Chloride results in increased abundance of Cadmium] which results in decreased expression of LTBP3 mRNA (PMID 37325564)
- [Cadmium Chloride results in increased abundance of Cadmium] which results in increased expression of LTBR mRNA (PMID 37236586)
- [Cadmium Chloride results in increased abundance of Cadmium] which results in decreased expression of LTK mRNA (PMID 37325564)
- [Cadmium Chloride results in increased abundance of Cadmium] which results in decreased expression of LTN1 mRNA (PMID 37236586)
- [Cadmium Chloride results in increased abundance of Cadmium] which results in decreased expression of LTV1 mRNA (PMID 37236586)
- [Cadmium Chloride results in increased abundance of Cadmium] which results in decreased expression of LUC7L2 mRNA (PMID 28111341)
- [Cadmium Chloride results in increased abundance of Cadmium] which results in increased expression of LUC7L2 mRNA (PMID 37236586)
- [Cadmium Chloride results in increased abundance of Cadmium] which results in increased expression of LUC7L3 mRNA (PMID 37236586)
- [Tetradecanoylphorbol Acetate co-treated with [Cadmium Chloride results in increased abundance of Cadmium]] affects the expression of LUM mRNA (PMID 31904401)
- [Cadmium Chloride results in increased abundance of Cadmium] which results in decreased expression of LUZP1 mRNA (PMID 37236586)
- [Cadmium Chloride results in increased abundance of Cadmium] which results in increased expression of LY6A mRNA (PMID 37236586, 37325564)
- [Cadmium Chloride results in increased abundance of Cadmium] which results in increased expression of LY6E mRNA (PMID 37236586)
- [Cadmium Chloride results in increased abundance of Cadmium] which results in increased expression of LYAR mRNA (PMID 37236586)
- [Cadmium Chloride results in increased abundance of Cadmium] which results in increased expression of LYL1 mRNA (PMID 37236586)
- [Cadmium Chloride results in increased abundance of Cadmium] which results in increased expression of LYPD1 mRNA (PMID 28111341, 37236586)
- [Cadmium Chloride results in increased abundance of Cadmium] which results in increased expression of LYPLA2 mRNA (PMID 37236586)
- [Cadmium Chloride results in increased abundance of Cadmium] which results in decreased expression of LYSMD3 mRNA (PMID 37236586)
- [Cadmium Chloride results in increased abundance of Cadmium] which results in increased expression of LYVE1 mRNA (PMID 37325564)
- [Cadmium Chloride results in increased abundance of Cadmium] which results in increased expression of LYZ1 mRNA (PMID 37236586)
- [Cadmium Chloride results in increased abundance of Cadmium] which results in decreased expression of LZTFL1 mRNA (PMID 37236586)
- [Cadmium Chloride results in increased abundance of Cadmium] which results in increased expression of LZTR1 mRNA (PMID 37236586)
- [Cadmium Chloride results in increased abundance of Cadmium] which results in decreased expression of MACF1 mRNA (PMID 37325564)
- [Cadmium Chloride results in increased abundance of Cadmium] which results in increased expression of MACO1 mRNA (PMID 37236586)
- [Cadmium Chloride results in increased abundance of Cadmium] which results in increased expression of MADD mRNA (PMID 37236586)
- [Cadmium Chloride results in increased abundance of Cadmium] which results in decreased expression of MAF1 mRNA (PMID 28111341)
- [Cadmium Chloride results in increased abundance of Cadmium] which results in increased expression of MAFB mRNA (PMID 37236586)
- [Cadmium Chloride results in increased abundance of Cadmium] which results in decreased expression of MAFF mRNA (PMID 35770551, 37325564)
- [Cadmium Chloride results in increased abundance of Cadmium] which results in increased expression of MAFF mRNA (PMID 37236586)
- [Cadmium Chloride results in increased abundance of Cadmium] which results in decreased expression of MAFG mRNA (PMID 37325564)
- [Cadmium Chloride results in increased abundance of Cadmium] which results in increased expression of MAFG mRNA (PMID 37236586)
- [Cadmium Chloride results in increased abundance of Cadmium] which results in decreased expression of MAGI1 mRNA (PMID 28111341, 37236586)
- [Cadmium Chloride results in increased abundance of Cadmium] which affects the expression of MAGI2 mRNA (PMID 28111341)
- [Cadmium Chloride results in increased abundance of Cadmium] which results in decreased expression of MAGOHB mRNA (PMID 37236586)
- [Cadmium Chloride results in increased abundance of Cadmium] which results in increased expression of MAGT1 mRNA (PMID 37236586)
- [Cadmium Chloride results in increased abundance of Cadmium] which results in decreased expression of MAIP1 mRNA (PMID 37236586)
- [Cadmium Chloride results in increased abundance of Cadmium] which results in increased expression of MAK16 mRNA (PMID 37325564)
- [Cadmium Chloride results in increased abundance of Cadmium] which results in increased expression of MAL mRNA (PMID 37236586)
- [Cadmium Chloride results in increased abundance of Cadmium] which results in decreased expression of MALAT1 mRNA (PMID 37325564)
- [Cadmium Chloride results in increased abundance of Cadmium] which results in increased expression of MALSU1 mRNA (PMID 37236586)
- [Cadmium Chloride results in increased abundance of Cadmium] which results in increased expression of MAMDC2 mRNA (PMID 37325564)
- [Cadmium Chloride results in increased abundance of Cadmium] which results in increased expression of MAN1B1 mRNA (PMID 37236586)
- [Cadmium Chloride results in increased abundance of Cadmium] which results in increased expression of MAN2A2 mRNA (PMID 28111341)
- [Cadmium Chloride results in increased abundance of Cadmium] which results in increased expression of MANEA mRNA (PMID 37236586)
- [Cadmium Chloride results in increased abundance of Cadmium] which results in increased expression of MAP1LC3A mRNA (PMID 37236586)
- 3-(2,4-dichloro-5-methoxyphenyl)-2-sulfanyl-4(3H)-quinazolinone inhibits the reaction [[Cadmium Chloride results in increased abundance of Cadmium] which results in increased lipidation of MAP1LC3B protein] (PMID 34952138)
- Acetylcysteine inhibits the reaction [Cadmium results in increased lipidation of MAP1LC3B protein] (PMID 31521246)
- bafilomycin A1 promotes the reaction [Cadmium results in increased lipidation of MAP1LC3B protein] (PMID 30324847)
- benzyloxycarbonylleucyl-leucyl-leucine aldehyde promotes the reaction [Cadmium results in increased lipidation of MAP1LC3B protein] (PMID 31521246)
- [Cadmium Chloride results in increased abundance of Cadmium] which results in increased expression of and results in increased lipidation of MAP1LC3B protein (PMID 37022104)
- [Cadmium Chloride results in increased abundance of Cadmium] which results in increased expression of MAP1LC3B protein (PMID 32935165)
- [Cadmium Chloride results in increased abundance of Cadmium] which results in increased lipidation of MAP1LC3B protein (PMID 31862506, 34952138)
- Chloroquine promotes the reaction [[Cadmium Chloride results in increased abundance of Cadmium] which results in increased lipidation of MAP1LC3B protein] (PMID 31862506)
- [Chloroquine results in increased abundance of Cadmium] which results in increased expression of MAP1LC3B protein (PMID 32935165)
- Hemin promotes the reaction [Cadmium results in increased lipidation of MAP1LC3B protein] (PMID 31521246)
- PINK1 protein affects the reaction [[Cadmium Chloride results in increased abundance of Cadmium] which results in increased lipidation of MAP1LC3B protein] (PMID 34952138)
- SQSTM1 protein affects the reaction [Cadmium results in increased lipidation of MAP1LC3B protein] (PMID 31521246)
- TFE3 protein affects the reaction [Cadmium results in increased lipidation of MAP1LC3B protein] (PMID 30324847)
- [Cadmium Chloride results in increased abundance of Cadmium] which results in decreased expression of MAP1S mRNA (PMID 37236586)
- Asian ginseng inhibits the reaction [[cadmium sulfate results in increased abundance of Cadmium] which results in increased phosphorylation of MAP2K4 protein] (PMID 36090678)
- [Cadmium Chloride results in increased abundance of Cadmium] which results in decreased expression of MAP2K4 mRNA (PMID 37236586)
- [cadmium sulfate results in increased abundance of Cadmium] which results in increased phosphorylation of MAP2K4 protein (PMID 36090678)
- Dexamethasone inhibits the reaction [[cadmium sulfate results in increased abundance of Cadmium] which results in increased phosphorylation of MAP2K4 protein] (PMID 36090678)
- [Cadmium Chloride results in increased abundance of Cadmium] which results in increased expression of MAP2K6 mRNA (PMID 37236586)
- [Cadmium Chloride results in increased abundance of Cadmium] which affects the expression of MAP2K7 mRNA (PMID 28111341)
- [Cadmium Chloride results in increased abundance of Cadmium] which results in increased expression of MAP3K10 mRNA (PMID 37236586)
- [Cadmium Chloride results in increased abundance of Cadmium] which results in increased expression of MAP3K11 mRNA (PMID 37236586)
- [Cadmium Chloride results in increased abundance of Cadmium] which results in increased expression of MAP3K12 mRNA (PMID 28111341)
- [Cadmium Chloride results in increased abundance of Cadmium] which results in decreased expression of MAP3K15 mRNA (PMID 37236586)
- [Cadmium Chloride results in increased abundance of Cadmium] which results in increased expression of MAP3K20 mRNA (PMID 37236586)
- [Cadmium Chloride results in increased abundance of Cadmium] which results in decreased expression of MAP3K6 mRNA (PMID 37236586)
- [Cadmium Chloride results in increased abundance of Cadmium] which results in increased expression of MAP3K7 mRNA (PMID 37236586)
- [Cadmium Chloride results in increased abundance of Cadmium] which results in decreased expression of MAP3K8 mRNA (PMID 37236586)
- [Cadmium Chloride results in increased abundance of Cadmium] which results in decreased expression of MAP4 mRNA (PMID 28111341)
- [Cadmium Chloride results in increased abundance of Cadmium] which results in increased expression of MAP4 mRNA (PMID 37236586)
- [Cadmium Chloride results in increased abundance of Cadmium] which results in decreased expression of MAP4K2 mRNA (PMID 37325564)
- [Cadmium Chloride results in increased abundance of Cadmium] which results in decreased expression of MAP4K5 mRNA (PMID 37236586)
- [Cadmium Chloride results in increased abundance of Cadmium] which results in increased expression of MAP6D1 mRNA (PMID 28111341)
- [Cadmium Chloride results in increased abundance of Cadmium] which results in decreased expression of MAP7 mRNA (PMID 37236586)
- 1,2-bis(2-aminophenoxy)ethane N,N,N',N'-tetraacetic acid acetoxymethyl ester inhibits the reaction [Cadmium results in increased phosphorylation of MAPK1 protein] (PMID 26248512)
- 2-(2-amino-3-methoxyphenyl)-4H-1-benzopyran-4-one inhibits the reaction [Cadmium results in increased phosphorylation of MAPK1 protein] (PMID 28286268)
- Acetylcysteine inhibits the reaction [Cadmium results in increased activity of MAPK1 protein] (PMID 16445087)
- Asian ginseng inhibits the reaction [[cadmium sulfate results in increased abundance of Cadmium] which results in increased phosphorylation of MAPK1 protein] (PMID 36090678)
- [[Cadmium Chloride results in increased abundance of Cadmium] which co-treated with TNFSF11 protein] results in increased phosphorylation of MAPK1 protein (PMID 35772369)
- [Cadmium Chloride results in increased abundance of Cadmium] which results in increased expression of MAPK1 mRNA (PMID 37325564)
- [Cadmium Chloride results in increased abundance of Cadmium] which results in increased phosphorylation of MAPK1 protein (PMID 28119612, 37261864)
- [Cadmium co-treated with Carbon Tetrachloride] results in increased phosphorylation of MAPK1 protein (PMID 33866181)
- Cadmium results in increased phosphorylation of and results in increased activity of MAPK1 protein (PMID 16728380)
- [cadmium sulfate results in increased abundance of Cadmium] which results in increased phosphorylation of MAPK1 protein (PMID 36090678)
- calphostin C inhibits the reaction [Cadmium results in increased phosphorylation of MAPK1 protein] (PMID 15212812)
- hwanggunchungyitang inhibits the reaction [Cadmium results in increased activity of MAPK1 protein] (PMID 19182378)
- Polydeoxyribonucleotides inhibits the reaction [[Cadmium Chloride results in increased abundance of Cadmium] which results in increased phosphorylation of MAPK1 protein] (PMID 28119612)
- Resveratrol inhibits the reaction [Cadmium results in increased phosphorylation of MAPK1 protein] (PMID 28286268)
- Silymarin inhibits the reaction [Cadmium results in increased phosphorylation of and results in increased activity of MAPK1 protein] (PMID 16728380)
- [Cadmium Chloride results in increased abundance of Cadmium] which results in decreased expression of MAPK11 mRNA (PMID 28111341)
- [Cadmium Chloride results in increased abundance of Cadmium] which results in decreased expression of MAPK15 mRNA (PMID 37236586)
- 1,2-bis(2-aminophenoxy)ethane N,N,N',N'-tetraacetic acid acetoxymethyl ester inhibits the reaction [Cadmium results in increased phosphorylation of MAPK3 protein] (PMID 26248512)
- 2-(2-amino-3-methoxyphenyl)-4H-1-benzopyran-4-one inhibits the reaction [Cadmium results in increased phosphorylation of MAPK3 protein] (PMID 28286268)
- Acetylcysteine inhibits the reaction [Cadmium results in increased activity of MAPK3 protein] (PMID 16445087)
- Asian ginseng inhibits the reaction [[cadmium sulfate results in increased abundance of Cadmium] which results in increased phosphorylation of MAPK3 protein] (PMID 36090678)
- [[Cadmium Chloride results in increased abundance of Cadmium] which co-treated with TNFSF11 protein] results in increased phosphorylation of MAPK3 protein (PMID 35772369)
- [Cadmium Chloride results in increased abundance of Cadmium] which results in increased phosphorylation of MAPK3 protein (PMID 28119612, 37261864)
- [Cadmium co-treated with Carbon Tetrachloride] results in increased phosphorylation of MAPK3 protein (PMID 33866181)
- Cadmium results in increased phosphorylation of and results in increased activity of MAPK3 protein (PMID 16728380)
- [cadmium sulfate results in increased abundance of Cadmium] which results in increased phosphorylation of MAPK3 protein (PMID 36090678)
- calphostin C inhibits the reaction [Cadmium results in increased phosphorylation of MAPK3 protein] (PMID 15212812)
- Dexamethasone inhibits the reaction [[cadmium sulfate results in increased abundance of Cadmium] which results in increased phosphorylation of MAPK3 protein] (PMID 36090678)
- hwanggunchungyitang inhibits the reaction [Cadmium results in increased activity of MAPK3 protein] (PMID 19182378)
- Polydeoxyribonucleotides inhibits the reaction [[Cadmium Chloride results in increased abundance of Cadmium] which results in increased phosphorylation of MAPK3 protein] (PMID 28119612)
- Resveratrol inhibits the reaction [Cadmium results in increased phosphorylation of MAPK3 protein] (PMID 28286268)
- Silymarin inhibits the reaction [Cadmium results in increased phosphorylation of and results in increased activity of MAPK3 protein] (PMID 16728380)
- [Cadmium Chloride results in increased abundance of Cadmium] which results in increased expression of MAPK6 mRNA (PMID 28111341)
- 1,2-bis(2-aminophenoxy)ethane N,N,N',N'-tetraacetic acid acetoxymethyl ester inhibits the reaction [Cadmium results in increased phosphorylation of MAPK8 protein] (PMID 15254339, 26248512)
- Acetylcysteine inhibits the reaction [[Cadmium Chloride results in increased abundance of Cadmium] which results in increased phosphorylation of MAPK8 protein] (PMID 30796935)
- [Cadmium Chloride results in increased abundance of Cadmium] which results in increased phosphorylation of and results in increased activity of MAPK8 protein (PMID 31271426)
- [Cadmium Chloride results in increased abundance of Cadmium] which results in increased phosphorylation of MAPK8 protein (PMID 30796935, 32199951, 37261864)
- Cadmium results in increased phosphorylation of and results in increased activity of MAPK8 protein (PMID 16728380, 18506790)
- Egtazic Acid inhibits the reaction [Cadmium results in increased phosphorylation of MAPK8 protein] (PMID 15254339)
- [MT1 protein co-treated with MT2 protein] inhibits the reaction [Cadmium results in increased phosphorylation of MAPK8 protein] (PMID 16568437)
- pyrazolanthrone inhibits the reaction [Cadmium results in increased phosphorylation of and results in increased activity of MAPK8 protein] (PMID 18506790)
- Silymarin inhibits the reaction [Cadmium results in increased phosphorylation of and results in increased activity of MAPK8 protein] (PMID 16728380)
- VDAC2 protein inhibits the reaction [[Cadmium Chloride results in increased abundance of Cadmium] which results in increased phosphorylation of MAPK8 protein] (PMID 32199951)
- [Cadmium Chloride results in increased abundance of Cadmium] which results in decreased expression of MAPK8IP1 mRNA (PMID 28111341)
- [Cadmium Chloride results in increased abundance of Cadmium] which results in decreased expression of MAPK8IP3 mRNA (PMID 37236586)
- 1,2-bis(2-aminophenoxy)ethane N,N,N',N'-tetraacetic acid acetoxymethyl ester inhibits the reaction [Cadmium results in increased phosphorylation of MAPK9 protein] (PMID 15254339, 26248512)
- [Cadmium Chloride results in increased abundance of Cadmium] which results in increased expression of MAPK9 mRNA (PMID 37236586)
- Cadmium results in increased phosphorylation of and results in increased activity of MAPK9 protein (PMID 16728380)
- Egtazic Acid inhibits the reaction [Cadmium results in increased phosphorylation of MAPK9 protein] (PMID 15254339)
- [MT1 protein co-treated with MT2 protein] inhibits the reaction [Cadmium results in increased phosphorylation of MAPK9 protein] (PMID 16568437)
- Silymarin inhibits the reaction [Cadmium results in increased phosphorylation of and results in increased activity of MAPK9 protein] (PMID 16728380)
- [Cadmium Chloride results in increased abundance of Cadmium] which results in increased expression of MAPRE2 mRNA (PMID 37236586)
- [Cadmium Chloride results in increased abundance of Cadmium] which results in decreased expression of MAPT mRNA (PMID 30614199)
- [Cadmium Chloride results in increased abundance of Cadmium] which results in decreased expression of MAPT protein (PMID 30614199)
- [Cadmium Chloride results in increased abundance of Cadmium] which results in increased expression of MAPT mRNA (PMID 28111341)
- [Cadmium Chloride results in increased abundance of Cadmium] which results in increased expression of MARCHF5 mRNA (PMID 28111341)
- [Cadmium Chloride results in increased abundance of Cadmium] which affects the expression of MARCHF7 mRNA (PMID 37236586)
- [Tetradecanoylphorbol Acetate co-treated with [Cadmium Chloride results in increased abundance of Cadmium]] affects the expression of MARCKSL1 mRNA (PMID 31904401)
- [Cadmium Chloride results in increased abundance of Cadmium] which results in increased expression of MARCKSL1-PS4 mRNA (PMID 37236586)
- [Cadmium Chloride results in increased abundance of Cadmium] which results in decreased expression of MARK1 mRNA (PMID 37325564)
- [Cadmium Chloride results in increased abundance of Cadmium] which results in decreased expression of MARK3 mRNA (PMID 37236586)
- [Cadmium Chloride results in increased abundance of Cadmium] which results in increased expression of MARVELD1 mRNA (PMID 37236586)
- [Cadmium Chloride results in increased abundance of Cadmium] which results in increased expression of MASP2 mRNA (PMID 37236586)
- [Cadmium Chloride results in increased abundance of Cadmium] which results in increased expression of MAST1 mRNA (PMID 37236586)
- [Cadmium Chloride results in increased abundance of Cadmium] which results in decreased expression of MAST2 mRNA (PMID 28111341)
- [Cadmium Chloride results in increased abundance of Cadmium] which results in increased expression of MAST3 mRNA (PMID 37236586)
- [Cadmium Chloride results in increased abundance of Cadmium] which results in decreased expression of MAST4 mRNA (PMID 37236586)
- [Cadmium Chloride results in increased abundance of Cadmium] which results in increased expression of MAST4 mRNA (PMID 28111341)
- [Cadmium Chloride results in increased abundance of Cadmium] which results in decreased expression of MASTL mRNA (PMID 37236586)
- [Cadmium Chloride results in increased abundance of Cadmium] which results in decreased expression of MATR3 mRNA (PMID 37236586)
- [Cadmium Chloride results in increased abundance of Cadmium] which results in increased expression of MATR3 mRNA (PMID 37325564)
- [Cadmium Chloride results in increased abundance of Cadmium] which affects the expression of MAU2 mRNA (PMID 28111341)
- [Cadmium Chloride results in increased abundance of Cadmium] which results in increased expression of MAVS mRNA (PMID 37236586)
- [Cadmium Chloride results in increased abundance of Cadmium] which affects the expression of MAZ mRNA (PMID 37236586)
- [Cadmium Chloride results in increased abundance of Cadmium] which results in decreased expression of MAZ mRNA (PMID 37325564)
- [Cadmium Chloride results in increased abundance of Cadmium] which results in increased expression of MBD1 mRNA (PMID 37236586)
- [Cadmium Chloride results in increased abundance of Cadmium] which results in increased expression of MBD3L2 mRNA (PMID 28111341)
- [Cadmium Chloride results in increased abundance of Cadmium] which results in increased expression of MBD4 mRNA (PMID 37236586)
- [Cadmium Chloride results in increased abundance of Cadmium] which results in increased expression of MBD5 mRNA (PMID 37236586)
- [Cadmium Chloride results in increased abundance of Cadmium] which results in decreased expression of MBD6 mRNA (PMID 37325564)
- [Cadmium Chloride results in increased abundance of Cadmium] which results in decreased expression of MBIP mRNA (PMID 37236586)
- [Cadmium Chloride results in increased abundance of Cadmium] which results in increased expression of MBLAC2 mRNA (PMID 37236586)
- [Cadmium Chloride results in increased abundance of Cadmium] which results in decreased expression of MBNL1 mRNA (PMID 37236586)
- [Cadmium Chloride results in increased abundance of Cadmium] which results in decreased expression of MBNL2 mRNA (PMID 37236586)
- [Cadmium Chloride results in increased abundance of Cadmium] which results in increased expression of MCAT mRNA (PMID 37236586)
- [Cadmium Chloride results in increased abundance of Cadmium] which results in increased oxidation of MCCC1 protein (PMID 30529385)
- [Cadmium Chloride results in increased abundance of Cadmium] which results in increased expression of MCL1 mRNA (PMID 37236586)
- [Cadmium Chloride results in increased abundance of Cadmium] which results in increased expression of MCM10 mRNA (PMID 37236586)
- [Cadmium Chloride results in increased abundance of Cadmium] which results in decreased expression of MCM5 mRNA (PMID 37325564)
- [Cadmium Chloride results in increased abundance of Cadmium] which results in decreased expression of MCM7 mRNA (PMID 37236586)
- [Cadmium Chloride results in increased abundance of Cadmium] which results in decreased expression of MCM8 mRNA (PMID 28111341)
- [Cadmium Chloride results in increased abundance of Cadmium] which results in increased expression of MCMBP mRNA (PMID 37236586)
- TFE3 protein affects the reaction [Cadmium results in increased expression of MCOLN1 mRNA] (PMID 30324847)
- [Cadmium Chloride results in increased abundance of Cadmium] which results in increased expression of MCTP2 mRNA (PMID 37236586)
- [Cadmium Chloride results in increased abundance of Cadmium] which results in decreased expression of MDFIC mRNA (PMID 37236586)
- [Cadmium Chloride results in increased abundance of Cadmium] which results in increased oxidation of MDH2 protein (PMID 30529385)
- [Cadmium Chloride results in increased abundance of Cadmium] which results in decreased expression of MDK mRNA (PMID 37325564)
- [Cadmium Chloride results in increased abundance of Cadmium] which results in increased expression of MDK mRNA (PMID 28111341)
- [Cadmium Chloride results in increased abundance of Cadmium] which results in decreased expression of MDM1 mRNA (PMID 37236586)
- [Cadmium Chloride results in increased abundance of Cadmium] which results in increased expression of MDM4 mRNA (PMID 28111341)
- [Cadmium Chloride results in increased abundance of Cadmium] which results in increased expression of ME2 mRNA (PMID 37236586)
- [Cadmium Chloride results in increased abundance of Cadmium] which results in decreased expression of MED12L mRNA (PMID 37236586)
- [Cadmium Chloride results in increased abundance of Cadmium] which results in increased expression of MED14 mRNA (PMID 37236586)
- [Cadmium Chloride results in increased abundance of Cadmium] which results in increased expression of MED15 mRNA (PMID 37236586)
- [Cadmium Chloride results in increased abundance of Cadmium] which results in decreased expression of MED16 mRNA (PMID 28111341)
- [Cadmium Chloride results in increased abundance of Cadmium] which results in increased expression of MED21 mRNA (PMID 37236586)
- [Cadmium Chloride results in increased abundance of Cadmium] which results in increased expression of MED22 mRNA (PMID 37236586)
- [Cadmium Chloride results in increased abundance of Cadmium] which results in increased expression of MED7 mRNA (PMID 37236586)
- [Cadmium Chloride results in increased abundance of Cadmium] which results in increased expression of MEDAG mRNA (PMID 37325564)
- [Cadmium Chloride results in increased abundance of Cadmium] which results in decreased expression of MEF2A mRNA (PMID 37236586)
- [Cadmium Chloride results in increased abundance of Cadmium] which results in increased expression of MEF2A mRNA (PMID 28111341)
- Cadmium promotes the reaction [Dietary Fats results in increased expression of MEF2C mRNA] (PMID 34875320)
- [Cadmium Chloride results in increased abundance of Cadmium] which results in decreased expression of MEG3 mRNA (PMID 37325564)
- [Cadmium Chloride results in increased abundance of Cadmium] which results in decreased expression of MEGF11 mRNA (PMID 37325564)
- Dietary Fats promotes the reaction [Cadmium results in decreased expression of MEIOC mRNA] (PMID 36084736)
- [Cadmium Chloride results in increased abundance of Cadmium] which results in increased expression of MEIS1 mRNA (PMID 37236586)
- [Cadmium Chloride results in increased abundance of Cadmium] which results in increased expression of MEMO1 mRNA (PMID 37325564)
- [Cadmium Chloride results in increased abundance of Cadmium] which results in decreased expression of MEP1B mRNA (PMID 37236586)
- [Tetradecanoylphorbol Acetate co-treated with [Cadmium Chloride results in increased abundance of Cadmium]] affects the expression of MEST mRNA (PMID 31904401)
- [Cadmium Chloride results in increased abundance of Cadmium] which results in decreased expression of METAP1D mRNA (PMID 37236586)
- [Cadmium Chloride results in increased abundance of Cadmium] which results in decreased expression of METAP2 mRNA (PMID 37236586)
- [Cadmium Chloride results in increased abundance of Cadmium] which results in increased expression of METAP2 mRNA (PMID 28111341)
- [Cadmium Chloride results in increased abundance of Cadmium] which results in increased expression of METTL14 mRNA (PMID 37236586)
- [Cadmium co-treated with Dietary Fats] results in increased expression of METTL14 mRNA (PMID 36084736)
- [Cadmium co-treated with Dietary Fats] results in increased expression of METTL14 protein (PMID 36084736)
- [Cadmium Chloride results in increased abundance of Cadmium] which results in decreased expression of METTL17 mRNA (PMID 37236586)
- [Cadmium Chloride results in increased abundance of Cadmium] which results in decreased expression of METTL18 mRNA (PMID 37236586)
- [Cadmium Chloride results in increased abundance of Cadmium] which results in increased expression of METTL23 mRNA (PMID 37236586)
- [Cadmium Chloride results in increased abundance of Cadmium] which results in decreased expression of METTL25B mRNA (PMID 37236586)
- [Cadmium Chloride results in increased abundance of Cadmium] which results in increased expression of METTL26 mRNA (PMID 37236586)
- [Cadmium Chloride results in increased abundance of Cadmium] which results in decreased expression of METTL3 mRNA (PMID 37236586)
- [Cadmium Chloride results in increased abundance of Cadmium] which results in decreased expression of METTL3 protein (PMID 37236586)
- Dietary Fats promotes the reaction [Cadmium results in increased expression of METTL3 mRNA] (PMID 36084736)
